A drug group

## Class
* Neuropsychiatric agent
* DG01835  Benzodiazepine sedative-hypnotics
* DG03202  Hypnotic
* DG01567  GABA-A receptor agonist

The drug group described above: Flurazepam
KEGG drug group DG00919

## Members
* D00329  Flurazepam (JAN/INN)
* D00695  Flurazepam hydrochloride (USP)  <US>
* D01408  Flurazepam hydrochloride (JP18)  <JP>

## Comment
* ATC code: N05CD01
